Relations of Homo sapiens PMCHL1 in Comparative Toxicogenomics Database, through Pathway Commons
Gene-to-gene relations here were derived automatically, often by joining two papers through a shared chemical. They need not mean that one gene acts on the other.

PMCHL1 is affected by CGP 52608 [PMID 28238834]; aflatoxin B1 [PMID 27153756].
PMCHL1 is in a complex with RORA.